MNXR193243: reaction in the MetaNetX namespace

Reaction: a [histone H3]-L-lysine-9 + 2 S-adenosyl-L-methionine = a [histone H3] N6,N6-dimethyl-L-lysine-9 + 2 S-adenosyl-L-homocysteine + 2 H(+)
Mass and charge balanced.
Compounds:
- a [histone H3]-L-lysine-9 (MNXM1089754; metacycM:Histone-H3-K9), C6H13N2O*2, charge 1, SMILES [*]N[C@@H](CCCC[NH3+])C([*])=O
- S-adenosyl-L-methionine (MNXM1363767; chebi:59789), C15H23N6O5S, charge 1, SMILES C[S+](CC[C@H]([NH3+])C(=O)[O-])C[C@H]1O[C@@H](N2C=NC3=C2N=CN=C3N)[C@H](O)[C@@H]1O
- a [histone H3] N6,N6-dimethyl-L-lysine-9 (MNXM1089756; metacycM:Histone-H3-K9m2), C8H17N2O*2, charge 1, SMILES [*]N[C@@H](CCCC[NH+](C)C)C([*])=O
- S-adenosyl-L-homocysteine (MNXM1102167; chebi:57856), C14H20N6O5S, charge 0, SMILES NC1=NC=NC2=C1N=CN2[C@@H]1O[C@H](CSCC[C@H]([NH3+])C(=O)[O-])[C@@H](O)[C@H]1O
- H(+) (MNXM1; mnx:PROTON), H, charge 1, SMILES [H+]
EC numbers: 2.1.1.hn

The same reaction in each source database:
- MetaCyc RXN-21594: 2 S-adenosyl-L-methionine + a [histone H3]-L-lysine-9 => 2 S-adenosyl-L-homocysteine + a [histone H3] N6,N6-dimethyl-L-lysine-9 + 2 H+
